microRNA: mmu-miR-150-5p
Species: Mus musculus
Database: miRTarBase
Content: experimentally tested microRNA to target interactions; genes are those of the organism named

Repressed targets with strong evidence (15):
- Akt1 (Akt serine/threonine kinase 1): Luciferase reporter assay, qRT-PCR, Western blot; PMID 26196694
- Cbl (Cbl proto-oncogene): Flow, Luciferase reporter assay, Microarray, qRT-PCR; PMID 23604034
- Cish (cytokine inducible SH2-containing protein): Luciferase reporter assay, Western blotting, qRT-PCR; PMID 34027272
- Cxcr4 (C-X-C motif chemokine receptor 4): ELISA, Western blot, Luciferase reporter assay, qRT-PCR, Immunohistochemistry (site GGTATAGAAATGCTGGTTTTTCAGTTTTCAGGAGTG GGTTGATTTCAGCACCT); PMID 25466411
- Egr2 (early growth response 2): Flow, Luciferase reporter assay, Microarray, qRT-PCR; PMID 23604034
- Elk1 (ETS transcription factor ELK1): Luciferase reporter assay, qRT-PCR; PMID 26833392
- Myb (Myb proto-oncogene, transcription factor): Luciferase reporter assay (site GGCTGAGAGA, TTGGGAGA); Luciferase reporter assay, qRT-PCR; PMID 17923094, 23604034, 26833392
- Myd88 (myeloid differentiation primary response gene 88): Immunoblot, Immunohistochemistry, Luciferase reporter assay, Microarray, qRT-PCR; PMID 23166298
- Pdgfb (platelet derived growth factor subunit B): Western blot, Reporter assay, Luciferase reporter assay (site GAGCCCTAGAGCCCTTGGGAGA, gagccctagagcccttgggaga); PMID 18500251
- Ppargc1a (peroxisome proliferative activated receptor, gamma, coactivator 1 alpha): Immunoblot, Immunohistochemistry, Immunoprecipitaion, Luciferase reporter assay, Microarray, qRT-PCR (site GUGGGAGA, ACCCUCA); PMID 24722250
- Prdm16 (PR domain containing 16): Immunoblot, Immunohistochemistry, Immunoprecipitaion, Luciferase reporter assay, Microarray, qRT-PCR (site AUGGGAGA, ACCCUCA); PMID 24722250
- Ripk2 (receptor (TNFRSF)-interacting serine-threonine kinase 2): Immunoblot, Luciferase reporter assay, qRT-PCR (site ACTTGAA, UUGGGAG); PMID 26391398
- Srf (serum response factor): qRT-PCR, Western blot; PMID 25639779
- Vegfa (vascular endothelial growth factor A): Western blot, Reporter assay, Luciferase reporter assay (site GCTGTGGACTTGTGTTGGGAGT, gctgtggacttgtgttgggagt); Luciferase reporter assay, qRT-PCR, Western blot; Western blot, Reporter assay, Luciferase reporter assay, Other, Immunoblot, qRT-PCR; PMID 18500251, 27391072, 23362149
- Zfp36l1 (zinc finger protein 36, C3H type-like 1): Luciferase reporter assay, qRT-PCR; PMID 26833392

Tested and not found to be a functional target (1):
- Notch4 (notch 4): Luciferase reporter assay, Western blot; PMID 18500251

Weak evidence from HITS-CLIP, PMID 19536157 (1):
- Unc5b (unc-5 netrin receptor B)

Weak evidence from HITS-CLIP, PMID 21258322 (92):
- Kif5b (kinesin family member 5B)
- Cds2 (CDP-diacylglycerol synthase 2)
- Cntn2 (contactin 2)
- Rabif (RAB interacting factor)
- Rhag (Rh associated glycoprotein)
- Tns4 (tensin 4)
- Arhgap23 (Rho GTPase activating protein 23)
- Ssr1 (signal sequence receptor, alpha)
- Lrp2bp (Lrp2 binding protein)
- Kcnn1 (potassium intermediate/small conductance calcium-activated channel, subfamily N, member 1)
- Eif4g2 (eukaryotic translation initiation factor 4, gamma 2)
- Ppp2r3d (protein phosphatase 2 (formerly 2A), regulatory subunit B'', delta)
- Slc25a39 (solute carrier family 25, member 39)
- Zfp488 (zinc finger protein 488)
- Gad2 (glutamic acid decarboxylase 2)
- Nol10 (nucleolar protein 10)
- Cdc14b (CDC14 cell division cycle 14B)
- Chek2 (checkpoint kinase 2)
- Tprkb (Tp53rk binding protein)
- Pik3c2a (phosphatidylinositol-4-phosphate 3-kinase catalytic subunit type 2 alpha)
- Grap (GRB2-related adaptor protein)
- Emc8 (ER membrane protein complex subunit 8)
- Mau2 (MAU2 sister chromatid cohesion factor)
- Mob4 (MOB family member 4, phocein)
- Stxbp4 (syntaxin binding protein 4)
- Ifngr2 (interferon gamma receptor 2)
- Tmem38b (transmembrane protein 38B)
- Mettl21e (methyltransferase like 21E)
- H2-T3 (histocompatibility 2, T region locus 3)
- Adarb1 (adenosine deaminase, RNA-specific, B1)
- Hyal1 (hyaluronoglucosaminidase 1)
- Btrc (beta-transducin repeat containing protein)
- Fbxl3 (F-box and leucine-rich repeat protein 3)
- Sdad1 (SDA1 domain containing 1)
- Acat1 (acetyl-Coenzyme A acetyltransferase 1)
- Mpv17 (MpV17 mitochondrial inner membrane protein)
- Zfp970 (zinc finger protein 970)
- Ybey (ybeY metallopeptidase)
- Zfp607b (zinc finger protein 607B)
- Rprd1a (regulation of nuclear pre-mRNA domain containing 1A)
- Gm14434 (predicted gene 14434)
- Glyctk (glycerate kinase)
- Gm14325 (predicted gene 14325)
- Gabpb2 (GA repeat binding protein, beta 2)
- Camk4 (calcium/calmodulin-dependent protein kinase IV)
- Depdc5 (DEP domain containing 5)
- Tmem245 (transmembrane protein 245)
- Npy1r (neuropeptide Y receptor Y1)
- Chrnb4 (cholinergic receptor, nicotinic, beta polypeptide 4)
- Rab27b (RAB27B, member RAS oncogene family)
- Diaph2 (diaphanous related formin 2)
- Zfp811 (zinc finger protein 811)
- Ercc4 (excision repair cross-complementing rodent repair deficiency, complementation group 4)
- Cd300a (CD300A molecule)
- Slc6a2 (solute carrier family 6 (neurotransmitter transporter, noradrenalin), member 2)
- Cxcl11 (chemokine (C-X-C motif) ligand 11)
- Heatr6 (HEAT repeat containing 6)
- Pwwp2a (PWWP domain containing 2A)
- Gm14326 (predicted gene 14326)
- Map3k12 (mitogen-activated protein kinase kinase kinase 12)
- Gm14430 (predicted gene 14430)
- Asxl2 (ASXL transcriptional regulator 2)
- Tet1 (tet methylcytosine dioxygenase 1)
- Btc (betacellulin, epidermal growth factor family member)
- Dixdc1 (DIX domain containing 1)
- Tmlhe (trimethyllysine hydroxylase, epsilon)
- Pbxip1 (pre B cell leukemia transcription factor interacting protein 1)
- F2r (coagulation factor II thrombin receptor)
- Mrpl19 (mitochondrial ribosomal protein L19)
- Nfic (nuclear factor I/C)
- Mpp7 (membrane protein, palmitoylated 7 (MAGUK p55 subfamily member 7))
- Dkc1 (dyskeratosis congenita 1, dyskerin)
- Zfyve27 (zinc finger, FYVE domain containing 27)
- Pla2g2d (phospholipase A2, group IID)
- Pkd2 (polycystin 2, transient receptor potential cation channel)
- A830018L16Rik (RIKEN cDNA A830018L16 gene)
- Ca5b (carbonic anhydrase 5B)
- Kcnk6 (potassium inwardly-rectifying channel, subfamily K, member 6)
- Elf1 (E74 like ETS transcription factor 1)
- Mc1r (melanocortin 1 receptor)
- Usp45 (ubiquitin specific petidase 45)
- Magt1 (magnesium transporter 1)
- Zfp866 (zinc finger protein 866)
- Mlh3 (mutL homolog 3)
- Angel2 (angel homolog 2)
- Ogdh (oxoglutarate (alpha-ketoglutarate) dehydrogenase (lipoamide))
- Chic1 (cysteine-rich hydrophobic domain 1)
- Abl2 (ABL proto-oncogene 2, non-receptor tyrosine kinase)
- Zfp882 (zinc finger protein 882)
- Nav1 (neuron navigator 1)
- AY074887 (cDNA sequence AY074887)
- Grm1 (glutamate receptor, metabotropic 1)

Weak evidence from HITS-CLIP, PMID 23142080 (2):
Bicd2 Sorcs3

Weak evidence from HITS-CLIP, PMID 25083871 (5):
- Col4a5 (collagen, type IV, alpha 5)
- Cycs (cytochrome c, somatic)
- Gpr12 (G-protein coupled receptor 12)
- Ing5 (inhibitor of growth family, member 5)
- Zfp568 (zinc finger protein 568)
